Organism: Saccharomyces cerevisiae
Source: iPTMnet
Note: the organism is that of the substrates

Substrates (phosphorylation sites) (2):
- LCB4 (sphinganine kinase LCB4): S451 (PhosphoGRID); PMID 15598647, 17330950, 19684113, 19779198, 20702584
- RVS167 (amphiphysin): S299 (PhosphoGRID); S321 (PhosphoGRID); S379 (PhosphoGRID); T323 (PhosphoGRID); PMID 12857883

Enzyme: PCL2
